Organism: Homo sapiens
Category: Metabolite Pathway / Drug Action

Compounds and other labels in the diagram:
Cimetidine

Pathway: Cimetidine Drug Metabolism Action Pathway (SMP0142955, PW144623)